Asnsd1 mouse PMID:32638637
Organism: Mus musculus
Type: Gene Ontology causal activity model

Activities:
1. activity of Asnsd1 [mutant phenotype: PMID 32638637]
   is causally upstream of or within adipose tissue development [mutant phenotype: PMID 32638637]
2. activity of Asnsd1 [mutant phenotype: PMID 32638637]
   is causally upstream of or within skeletal muscle tissue development [mutant phenotype: PMID 32638637]

Gene products: Asnsd1